Automatic matches of the figure's words to Homo sapiens gene names (unchecked): TLR4, IRAK1, TRAF6, MYD88
Automatic matches of the figure's words to Mus musculus gene names (unchecked): Irak1, Traf6, Myd88

Caption: Graphical summary of anti-inflammatory activity of bee venom in LPS-activated BV2 glial cells.
Paper: Anti-Inflammatory Activity of Bee Venom in BV2 Microglial Cells: Mediation of MyD88-Dependent NF-κB Signaling Pathway. Eun Ju Im, et al. Evid Based Complement Alternat Med. 2016;2016:3704764. PMC4987476, F8
Pathway figure: Graphical summary of anti-inflammatory activity of bee venom in LPS-activated BV2 glial cells
